# hsa-miR-6083

Organism: Homo sapiens
Source: miRTarBase
Content: experimentally tested microRNA to target interactions; genes are those of the organism named

Weak evidence from HITS-CLIP, PMID 19536157 (3):
IBTK, MYCBP2, QSER1

Weak evidence from HITS-CLIP, PMID 21572407 (13):
PRRC2C, TMEM178B, ZBTB7A, TANK, CADM1, NR2C2, HACE1, ARHGEF11, WNT11, IKZF2, SIK3, PRIMA1, WDTC1

Weak evidence from HITS-CLIP, PMID 23313552 (6):
- SDHD (succinate dehydrogenase complex subunit D)
- MKI67 (marker of proliferation Ki-67)
- SLC43A3 (solute carrier family 43 member 3)
- CHST2 (carbohydrate sulfotransferase 2)
- GLRX2 (glutaredoxin 2)
- SLC16A6 (solute carrier family 16 member 6)

Weak evidence from HITS-CLIP, PMID 23824327 (20):
ACTR2, ADAT2, AGTPBP1, ANGPTL2, B3GALNT1, CHEK1, DNAJA4, FGFBP3, ISM1, ITK, OSTM1, POFUT1, PRRG4, RGS5, RPS6KA5, RXRB, SEC63, SIKE1, TFAM, ZNF319

Weak evidence from HITS-CLIP, PMID 24906430 (1):
CD2AP

Weak evidence from HITS-CLIP, PMID 27418678 (3):
RABGAP1, TMEM106B, ZNF268

Weak evidence from PAR-CLIP, HITS-CLIP, PMID 21572407 (3):
ZBTB18 POP7 OSBPL9

Weak evidence from PAR-CLIP, PMID 20371350 (14):
- CBX6 (chromobox 6)
- CCDC80 (coiled-coil domain containing 80)
- FEM1B (fem-1 homolog B)
- HNRNPA0 (heterogeneous nuclear ribonucleoprotein A0)
- IGFBP5 (insulin like growth factor binding protein 5)
- N4BP1 (NEDD4 binding protein 1)
- PHAX (phosphorylated adaptor for RNA export)
- RANBP1 (RAN binding protein 1)
- RHOB (ras homolog family member B)
- SRSF2 (serine and arginine rich splicing factor 2)
- TTC33 (tetratricopeptide repeat domain 33)
- XPOT (exportin for tRNA)
- ZNF117 (zinc finger protein 117)
- ZRANB1 (zinc finger RANBP2-type containing 1)

Weak evidence from PAR-CLIP, PMID 21572407 (28):
- MAFK (MAF bZIP transcription factor K)
- ZFP36L1 (ZFP36 like 1 zinc finger CCCH-type)
- L2HGDH (L-2-hydroxyglutarate dehydrogenase)
- SERTM1 (serine rich and transmembrane domain containing 1)
- CDON (cell adhesion associated, oncogene regulated)
- KLHL28 (kelch like family member 28)
- ERRFI1 (ERBB receptor feedback inhibitor 1)
- ASF1A (anti-silencing function 1A histone chaperone)
- SOCS7 (suppressor of cytokine signaling 7)
- ASH1L (ASH1 like histone lysine methyltransferase)
- LIPA (lipase A, lysosomal acid type)
- ZNF608 (zinc finger protein 608)
- LIFR (LIF receptor subunit alpha)
- GDAP2 (ganglioside induced differentiation associated protein 2)
- TBPL1 (TATA-box binding protein like 1)
- LMNB1 (lamin B1)
- ATP2B4 (ATPase plasma membrane Ca2+ transporting 4)
- NUBP1 (NUBP iron-sulfur cluster assembly factor 1, cytosolic)
- TIMM10 (translocase of inner mitochondrial membrane 10)
- TSPAN14 (tetraspanin 14)
- TBX4 (T-box transcription factor 4)
- CLN8 (CLN8 transmembrane ER and ERGIC protein)
- SPPL3 (signal peptide peptidase like 3)
- PPP6R1 (protein phosphatase 6 regulatory subunit 1)
- TMEM106C (transmembrane protein 106C)
- BCORL1 (BCL6 corepressor like 1)
- LIN28B (lin-28 RNA binding posttranscriptional regulator B)
- ANKRD33B (ankyrin repeat domain 33B)

Weak evidence from PAR-CLIP, PMID 22012620 (5):
BRI3BP, CMBL, REST, SNX3, STXBP5L

Weak evidence from PAR-CLIP, PMID 22100165 (3):
- ARHGAP29 (Rho GTPase activating protein 29)
- HSPA14 (heat shock protein family A (Hsp70) member 14)
- TRAF6 (TNF receptor associated factor 6)

Weak evidence from PAR-CLIP, PMID 23446348 (68):
- ADCYAP1 (adenylate cyclase activating polypeptide 1)
- AKAP8 (A-kinase anchoring protein 8)
- ARHGAP42 (Rho GTPase activating protein 42)
- ARID3A (AT-rich interaction domain 3A)
- BACH2 (BACH transcriptional regulator 2)
- C15orf40 (chromosome 15 open reading frame 40)
- C4orf33 (chromosome 4 open reading frame 33)
- CLEC2D (C-type lectin domain family 2 member D)
- CREBZF (CREB/ATF bZIP transcription factor)
- CYGB (cytoglobin)
- DCUN1D3 (defective in cullin neddylation 1 domain containing 3)
- DDI2 (DDI proteasomal shuttling factor 2)
- DEK (DEK proto-oncogene)
- DGKG (diacylglycerol kinase gamma)
- DOCK7 (dedicator of cytokinesis 7)
- FARSB (phenylalanyl-tRNA synthetase subunit beta)
- FBXO48 (F-box protein 48)
- FOCAD (focadhesin)
- GRAMD1B (GRAM domain containing 1B)
- GSK3B (glycogen synthase kinase 3 beta)
- HINFP (histone H4 transcription factor)
- HOXD10 (homeobox D10)
- IFNAR1 (interferon alpha and beta receptor subunit 1)
- IMPG2 (interphotoreceptor matrix proteoglycan 2)
- KLF7 (KLF transcription factor 7)
- KPNA4 (karyopherin subunit alpha 4)
- LDLR (low density lipoprotein receptor)
- LMLN (leishmanolysin like peptidase)
- LRRC63 (leucine rich repeat containing 63)
- LTAP1 (lipid transport auxiliary protein 1)
- MAP3K12 (mitogen-activated protein kinase kinase kinase 12)
- MBTD1 (mbt domain containing 1)
- MSANTD4 (Myb/SANT DNA binding domain containing 4 with coiled-coils)
- MYADM (myeloid associated differentiation marker)
- NLGN4X (neuroligin 4 X-linked)
- NPTN (neuroplastin)
- NRF1 (nuclear respiratory factor 1)
- OTX1 (orthodenticle homeobox 1)
- PALM2AKAP2 (PALM2 and AKAP2 fusion)
- PHIP (PHIP subunit of CUL4-Ring ligase complex)
- PITPNC1 (phosphatidylinositol transfer protein cytoplasmic 1)
- PMAIP1 (phorbol-12-myristate-13-acetate-induced protein 1)
- POU2F2 (POU class 2 homeobox 2)
- PPARGC1A (PPARG coactivator 1 alpha)
- PRKD3 (protein kinase D3)
- QKI (QKI, KH domain containing RNA binding)
- RSBN1 (round spermatid basic protein 1)
- RSBN1L (round spermatid basic protein 1 like)
- SEMA3F (semaphorin 3F)
- SENP3 (SUMO specific peptidase 3)
- SLC24A2 (solute carrier family 24 member 2)
- SP1 (Sp1 transcription factor)
- SRP72 (signal recognition particle 72)
- STRN (striatin)
- SYP (synaptophysin)
- TENT4B (terminal nucleotidyltransferase 4B)
- TRIM23 (tripartite motif containing 23)
- TUBG1 (tubulin gamma 1)
- USF3 (upstream transcription factor family member 3)
- VENTX (VENT homeobox)
- VHLL (VHL like)
- WNT5A (Wnt family member 5A)
- XKR6 (XK related 6)
- YWHAZ (tyrosine 3-monooxygenase/tryptophan 5-monooxygenase activation protein zeta)
- ZBTB16 (zinc finger and BTB domain containing 16)
- ZMYM2 (zinc finger MYM-type containing 2)
- ZNF609 (zinc finger protein 609)
- ZXDA (zinc finger X-linked duplicated A)

Weak evidence from PAR-CLIP, PMID 23592263 (9):
- SMIM13 (small integral membrane protein 13)
- CREBRF (CREB3 regulatory factor)
- RRM2 (ribonucleotide reductase regulatory subunit M2)
- FOXN2 (forkhead box N2)
- NUFIP2 (nuclear FMR1 interacting protein 2)
- STS (steroid sulfatase)
- TNRC6A (trinucleotide repeat containing adaptor 6A)
- TMED5 (transmembrane p24 trafficking protein 5)
- PTK7 (protein tyrosine kinase 7 (inactive))

Weak evidence from PAR-CLIP, PMID 27292025 (1):
- ZBTB34 (zinc finger and BTB domain containing 34)
